Possible Homo sapiens genes, matched automatically to the figure's text: IGF1, IGF1R, PTEN
Possible Mus musculus genes, matched automatically to the figure's text: Igf1, ras, Pten, 106821731

Caption: IGF-1R Signaling. Schematic view of the IGF-1R signaling pathway. Description is in the text.
Paper: Molecular and cellular aspects of age-related cognitive decline and Alzheimer’s disease. Rikki Hullinger, et al. Behav Brain Res. ;322(Pt B):191-205. PMC5099115, F3
Pathway figure: IGF-1R Signaling
